A KEGG ortholog group

[Pathways]
- cGMP-PKG signaling pathway (map04022)
- cAMP signaling pathway (map04024)
- PI3K-Akt signaling pathway (map04151)
- AMPK signaling pathway (map04152)
- Longevity regulating pathway (map04211)
- Adrenergic signaling in cardiomyocytes (map04261)
- TNF signaling pathway (map04668)
- Thermogenesis (map04714)
- Cholinergic synapse (map04725)
- Dopaminergic synapse (map04728)
- map04900 (map04900)
- Insulin secretion (map04911)
- Estrogen signaling pathway (map04915)
- Melanogenesis (map04916)
- Thyroid hormone synthesis (map04918)
- Glucagon signaling pathway (map04922)
- Aldosterone synthesis and secretion (map04925)
- Relaxin signaling pathway (map04926)
- Cortisol synthesis and secretion (map04927)
- Parathyroid hormone synthesis, secretion and action (map04928)
- Insulin resistance (map04931)
- Cushing syndrome (map04934)
- Growth hormone synthesis, secretion and action (map04935)
- Vasopressin-regulated water reabsorption (map04962)
- Huntington disease (map05016)
- Prion disease (map05020)
- Cocaine addiction (map05030)
- Amphetamine addiction (map05031)
- Alcoholism (map05034)
- Hepatitis B (map05161)
- Human cytomegalovirus infection (map05163)
- Human papillomavirus infection (map05165)
- Human T-cell leukemia virus 1 infection (map05166)
- Viral carcinogenesis (map05203)
- Chemical carcinogenesis - receptor activation (map05207)
- Prostate cancer (map05215)

[Diseases]
- Osteogenesis imperfecta (H00506)
- Hypertriglyceridemia (H01637)

[Functional classification]
- KEGG Orthology (KO) > Brite Hierarchies > Protein families: genetic information processing > Transcription factors
- Transcription factors > Eukaryotic type > Basic leucine zipper (bZIP) > CREB

The ortholog described above: cyclic AMP-responsive element-binding protein 3
KEGG ortholog K09048
Symbol: CREB3

[Genes in model organisms]
- Homo sapiens (human): CREB3, CREB3L4, CREB3L2, CREB3L3, CREB3L1
- Mus musculus (house mouse): Creb3, Creb3l2, Creb3l3, Creb3l1, Creb3l4
- Drosophila melanogaster (fruit fly): CrebA
- Rattus norvegicus (rat): Creb3, Creb3l4, Creb3l3, Creb3l1, Creb3l2
- Danio rerio (zebrafish): creb3l3b, creb3l1, creb3l3l, creb3l3a, creb3l2

[Cross-references]
- GO: 0008140

[References]
- Jang SW et al. Regulation of human LZIP expression by NF-kappaB and its involvement in monocyte cell migration induced by Lkn-1. J Biol Chem 282:11092-100 (2007) doi:10.1074/jbc.M607962200
- Lu R et al. Luman, a new member of the CREB/ATF family, binds to herpes simplex virus VP16-associated host cellular factor. Mol Cell Biol 17:5117-26 (1997) PMID:9271389
